# glycosaminoglycan degradation locus of Bacteroides thetaiotaomicron (PUL0384)

Experimentally studied polysaccharide utilization locus (dbCAN-PUL).
Substrate: glycosaminoglycan
Direction: degradation
Organism: Bacteroides thetaiotaomicron
Genome: AE015928.1, 6085860-6111470
Loci: BT_4652-BT_4663
Evidence: microarray, qPCR
PMID: 18996345
CAZyme families: GH88,PL12_2,PL15_2
Paper: Mucosal glycan foraging enhances fitness and transmission of a saccharolytic human gut bacterial symbiont. 18996345, Cell Host Microbe. 2008 Nov 13;4(5):447-57. doi: 10.1016/j.chom.2008.09.007.

The distal human gut is a microbial bioreactor that digests complex carbohydrates. The strategies evolved by gut microbes to sense and process diverse glycans have important implications for the assembly and operation of this ecosystem. The human gut-derived bacterium Bacteroides thetaiotaomicron forages on both host and dietary glycans. Its ability to target these substrates resides in 88 polysaccharide utilization loci (PULs), encompassing 18% of its genome. Whole genome transcriptional profiling and genetic tests were used to define the mechanisms underlying host glycan foraging in vivo and in vitro. PULs that target all major classes of host glycans were identified. However, mucin O-glycans are the principal host substrate foraged in vivo. Simultaneous deletion of five genes encoding ECF-sigma transcription factors, which activate mucin O-glycan utilization, produces defects in bacterial persistence in the gut and in mother-to-offspring transmission. Thus, PUL-mediated glycan catabolism is an important component in gut colonization and may impact microbiota ecology.

Genes in order:

BT_4652, 1-2619 (-): CAZyme, PL15_2
BT_4653, 2624-3871 (-): transporter, TC 2.A.1.7.18
BT_4654, 3927-4880 (-): ROK family transcriptional repressor, with glucokinase domain
BT_4655, 5041-6558 (-): conserved hypothetical protein
BT_4656, 6691-8367 (-): N-acetylglucosamine-6-sulfatase precursor
BT_4657, 8413-10413 (-): CAZyme, PL12_2
BT_4658, 10469-11773 (-): CAZyme, GH88
BT_4659, 11958-13631 (-): transporter, TC 8.A.46.1.3
BT_4660, 13649-16792 (-): transporter, TC 1.B.14.6.1
BT_4661, 16817-18997 (-): hypothetical protein
BT_4662, 19016-21124 (-): CAZyme, PL12_2
BT_4663, 21550-25611 (-): transcription factor, HTH_AraC,HTH_AraC,DBD-SUPERFAMILY + 0035607,DBD-SUPERFAMILY + 0035607